Reaction: NAD+ + Isocitrate <-> NADH + H+ + CO2 + 2-Oxoglutarate (SABIO-RK) (part 2 of 2)

Homo sapiens: isocitrate dehydrogenase (NAD+) (EC 1.1.1.41), IDH3A (P50213), IDH3B (O43837), IDH3G (P51553), IDH3G (P51553). Source: Evaluation by mutagenesis of the importance of 3 arginines in alpha, beta, and gamma subunits of human NAD-dependent isocitrate dehydrogenase (PMID 14555658).
  - forward direction; cofactor Mn2+; recombinant; pH 7.2, 25 °C; Vmax 0.0003667 ± 1.5e-05 M s^-1 g^-1, concentration(Isocitrate) 0.02 M, concentration(NAD+) 1e-05 to 0.008 M, concentration(Mn2+) 2e-05 to 0.005 M, Km(Mn2+) 0.00022 ± 2e-05 M, Km(NAD+) 7.3e-05 ± 1.2e-05 M
  - forward direction; cofactor Mn2+
  - forward direction
  - forward direction; activated by ADP
Homo sapiens: isocitrate dehydrogenase (NAD+) (EC 1.1.1.41), IDH3A (P50213), IDH3G (P51553). Source: Molecular mechanism of the allosteric regulation of the αγ heterodimer of human NAD-dependent isocitrate dehydrogenase (PMID 28098230).
  - forward direction; cofactor Mn2+
Homo sapiens: isocitrate dehydrogenase (NAD+) (EC 1.1.1.41), IDH3A (P50213), IDH3G (P51553), IDH3A (P50213). Source: The β and γ subunits play distinct functional roles in the α2βγ heterotetramer of human NAD-dependent isocitrate dehydrogenase (PMID 28139779).
  - forward direction; cofactor Mn2+; rate law Hill Cooperativity; recombinant; pH 7.4, 25 °C; Vmax 0.0001215 ± 1.833e-06 mol s^-1 g^-1, concentration(Mn2+) 0.002 M, Hill coefficient(Isocitrate) 2 ± 0.1, kcat 9.72 ± 0.15 s^-1, concentration(NAD+) 0.0032 M, kcat/S_half(Isocitrate) 2160 ± 30 M^-1 s^-1, concentration(unknown compound) 2e-06 mg/ml, S_half(Isocitrate) 0.00449 ± 0.00015 M, concentration(Isocitrate) 0 to 0.08 M
  - forward direction; cofactor Mn2+; rate law Hill Cooperativity; recombinant; pH 7.4, 25 °C; S_half(Mn2+) 9.51e-05 ± 3.2e-06 M, concentration(Isocitrate) 0.08 M, kcat 9.72 ± 0.15 s^-1, concentration(NAD+) 0.0032 M, concentration(Mn2+) 0 to 0.002 M, concentration(unknown compound) 2e-06 mg/ml, Vmax 0.0001215 ± 1.833e-06 mol s^-1 g^-1
  - forward direction; cofactor Mn2+; rate law Hill Cooperativity; recombinant; pH 7.4, 25 °C; concentration(Isocitrate) 0.08 M, concentration(NAD+) 0 to 0.0032 M, S_half(NAD+) 0.000238 ± 1.8e-05 M, concentration(Mn2+) 0.002 M, Vmax 0.0001215 ± 1.833e-06 mol s^-1 g^-1, kcat 9.72 ± 0.15 s^-1, concentration(unknown compound) 2e-06 mg/ml
  - forward direction; activated by Citrate; cofactor Mn2+; rate law Hill Cooperativity; recombinant; pH 7.4, 25 °C; Vmax 0.0001667 ± 3.333e-06 mol s^-1 g^-1, concentration(Isocitrate) 0 to 0.08 M, concentration(Mn2+) 0.002 M, concentration(unknown compound) 2e-06 mg/ml, concentration(Citrate) 0.001 M, Hill coefficient(Isocitrate) 1.2 ± 0, concentration(NAD+) 0.0032 M, S_half(Isocitrate) 0.00261 ± 0.00012 M
  - forward direction; activated by ADP; cofactor Mn2+; rate law Hill Cooperativity; recombinant; pH 7.4, 25 °C; S_half(Isocitrate) 0.00169 ± 5e-05 M, concentration(unknown compound) 2e-06 mg/ml, concentration(NAD+) 0.0032 M, Vmax 0.000157 ± 1.5e-06 mol s^-1 g^-1, concentration(Mn2+) 0.002 M, concentration(Isocitrate) 0 to 0.08 M, Hill coefficient(Isocitrate) 1.6 ± 0.1, concentration(ADP) 0.001 M
  - forward direction; activated by ADP, Citrate; cofactor Mn2+; rate law Hill Cooperativity; recombinant; pH 7.4, 25 °C; kcat/S_half(Isocitrate) 9.67e+04 ± 2700 M^-1 s^-1, concentration(NAD+) 0.0032 M, kcat 17.6 ± 0.5 s^-1, concentration(Mn2+) 0.002 M, concentration(Citrate) 0.001 M, S_half(Isocitrate) 0.000182 ± 1.5e-05 M, Vmax 0.0002183 ± 6.667e-06 mol s^-1 g^-1, Hill coefficient(Isocitrate) 1 ± 0, concentration(Isocitrate) 0 to 0.08 M, concentration(ADP) 0.001 M, concentration(unknown compound) 2e-06 mg/ml
  - forward direction; activated by ATP; cofactor Mn2+; rate law Hill Cooperativity; recombinant; pH 7.4, 25 °C; Vmax 0.0001103 ± 3.167e-06 mol s^-1 g^-1, Hill coefficient(Isocitrate) 1.4 ± 0.1, concentration(Isocitrate) 0 to 0.08 M, concentration(Mn2+) 0.002 M, S_half(Isocitrate) 0.00298 ± 0.00016 M, concentration(NAD+) 0.0032 M, concentration(ATP) 0.001 M, concentration(unknown compound) 2e-06 mg/ml
  - forward direction; activated by ATP, Citrate; cofactor Mn2+; rate law Hill Cooperativity; recombinant; pH 7.4, 25 °C; concentration(NAD+) 0.0032 M, S_half(Isocitrate) 0.000309 ± 1.4e-05 M, concentration(Mn2+) 0.002 M, concentration(ATP) 0.001 M, kcat 11.9 ± 0.5 s^-1, concentration(Citrate) 0.001 M, Vmax 0.000149 ± 6e-06 mol s^-1 g^-1, concentration(Isocitrate) 0 to 0.08 M, kcat/S_half(Isocitrate) 3.85e+04 ± 1600 M^-1 s^-1, concentration(unknown compound) 2e-06 mg/ml, Hill coefficient(Isocitrate) 1.1 ± 0
  - forward direction; activated by AMP-PNP, Citrate; cofactor Mn2+; rate law Hill Cooperativity; recombinant; pH 7.4, 25 °C; concentration(Isocitrate) 0 to 0.08 M, kcat/S_half(Isocitrate) 4.33e+04 ± 1200 M^-1 s^-1, Hill coefficient(Isocitrate) 1.1 ± 0.1, concentration(NAD+) 0.0032 M, concentration(Citrate) 0.001 M, kcat 14.3 ± 0.4 s^-1, concentration(unknown compound) 2e-06 mg/ml, Vmax 0.0001783 ± 5e-06 mol s^-1 g^-1, concentration(AMP-PNP) 0.002 M, S_half(Isocitrate) 0.00033 ± 2.5e-05 M, concentration(Mn2+) 0.002 M
Hydrogenobacter thermophilus: isocitrate dehydrogenase (NAD+) (EC 1.1.1.41).
  - forward direction; pH 7.5, 70 °C; Km(NAD+) 0.000357 ± 7e-05 M, concentration(NAD+) 5e-05 to 0.002 M, Km(Isocitrate) 0.000162 ± 1.4e-05 M, kcat 37.6 ± 2.5 s^-1, concentration(Isocitrate) 2.5e-05 to 0.001 M, Vmax 0.0004033 ± 2.667e-05 mol s^-1 g^-1
Lucilia sericata: isocitrate dehydrogenase (NAD+) (EC 1.1.1.41). Source: A comparative study of the regulation of Ca2+ of the activities of the 2-oxoglutarate dehydrogenase complex and NAD+-isocitrate dehydrogenase from a variety of sources (PMID 7032511).
  - forward direction; tissue flight muscle; rate law Hill Cooperativity; pH 7, 30 °C; Km(Isocitrate) 0.000364 ± 2e-05 M, Vmax 4.783e-06 ± 2e-07 mol s^-1 g^-1, Hill coefficient(Isocitrate) 1.7 to 2.5
  - forward direction; tissue flight muscle; activated by Ca2+; rate law Hill Cooperativity; pH 7, 30 °C; Km(Isocitrate) 0.000595 ± 5e-05 M, concentration(Ca2+) 3e-05 M, Hill coefficient(Isocitrate) 1.7 to 2.5
Oncorhynchus mykiss: isocitrate dehydrogenase (NAD+) (EC 1.1.1.41). Source: A comparative study of the regulation of Ca2+ of the activities of the 2-oxoglutarate dehydrogenase complex and NAD+-isocitrate dehydrogenase from a variety of sources (PMID 7032511).
  - forward direction; tissue heart; activated by Ca2+; rate law Activation; pH 7, 30 °C; Activation constant(Ca2+) 4.21e-06 ± 5.9e-07 M
  - forward direction; tissue heart; rate law Hill Cooperativity; pH 7, 30 °C; Km(Isocitrate) 0.000387 ± 1.9e-05 M, Hill coefficient(Isocitrate) 1.7 to 2.5, Vmax 1.717e-06 ± 1e-07 mol s^-1 g^-1
  - forward direction; tissue heart; activated by Ca2+; rate law Hill Cooperativity; pH 7, 30 °C; Km(Isocitrate) 8.03e-05 ± 6.5e-06 M, concentration(Ca2+) 3e-05 M, Hill coefficient(Isocitrate) 1.7 to 2.5
Phycomyces blakesleeanus: isocitrate dehydrogenase (NAD+) (EC 1.1.1.41). Source: Two NAD+-isocitrate dehydrogenase forms in Phycomyces blakesleeanus. Induction in response to acetate growth and characterization, kinetics, and regulation of both enzyme forms (PMID 8664264).
  - forward direction; tissue mycelium; cofactor Mg2+
  - forward direction; tissue mycelium; cofactor Mg2+; rate law Hill Cooperativity; pH 7.6, 30 °C; concentration(NAD+) 0.002 M, Hill coefficient(Isocitrate) 3.02 ± 0.13, Vmax 0.0001383 ± 1e-05 mol s^-1 g^-1, concentration(Mg2+) 0.00025 M, S_half(Isocitrate) 0.00148 ± 9.5e-05 M
  - forward direction; tissue mycelium; cofactor Mg2+; rate law Hill Cooperativity; pH 7.6, 30 °C; S_half(Isocitrate) 0.000878 ± 1e-06 M, concentration(NAD+) 0.002 M, Vmax 0.00013 ± 1.667e-06 mol s^-1 g^-1, Hill coefficient(Isocitrate) 3.5 ± 0.15, concentration(Mg2+) 0.0005 M
  - forward direction; tissue mycelium; cofactor Mg2+; rate law Hill Cooperativity; pH 7.6, 30 °C; concentration(NAD+) 0.002 M, Vmax 0.0001367 ± 1.667e-06 mol s^-1 g^-1, Hill coefficient(Isocitrate) 3.8 ± 0.01, concentration(Mg2+) 0.0015 M, S_half(Isocitrate) 0.000621 ± 1e-06 M
  - forward direction; tissue mycelium; cofactor Mg2+; rate law Hill Cooperativity; pH 7.6, 30 °C; concentration(Mg2+) 0.01 M, S_half(Isocitrate) 0.000631 ± 1e-05 M, Hill coefficient(Isocitrate) 3.41 ± 0.06, Vmax 0.0001383 ± 3.333e-06 mol s^-1 g^-1, concentration(NAD+) 0.002 M
  - forward direction; tissue mycelium; cofactor Mg2+; rate law Hill Cooperativity; pH 7.6, 30 °C; Hill coefficient(Isocitrate) 3.79 ± 0.39, concentration(NAD+) 0.002 M, Vmax 0.0001383 ± 1e-05 mol s^-1 g^-1, S_half(Isocitrate) 0.000886 ± 8.7e-05 M, concentration(Mg2+) 0.02 M
  - forward direction; tissue mycelium; cofactor Mg2+; rate law Hill Cooperativity; pH 7.6, 30 °C; concentration(Mg2+) 0.04 M, Hill coefficient(Isocitrate) 3.32 ± 0.35, S_half(Isocitrate) 0.00171 ± 2.3e-05 M, Vmax 0.0001367 ± 5e-06 mol s^-1 g^-1, concentration(NAD+) 0.002 M
  - forward direction; tissue mycelium; cofactor Mg2+; rate law Hill Cooperativity; pH 7.6, 30 °C; S_half(Isocitrate) 0.000532 ± 1e-06 M, Vmax 0.00025 ± 1.667e-06 mol s^-1 g^-1, Hill coefficient(Isocitrate) 1.6 ± 0.01, concentration(NAD+) 0.002 M, concentration(Mg2+) 0.00025 M
  - forward direction; tissue mycelium; cofactor Mg2+; rate law Hill Cooperativity; pH 7.6, 30 °C; Vmax 0.0002667 ± 5.333e-05 mol s^-1 g^-1, concentration(NAD+) 0.002 M, concentration(Mg2+) 0.0005 M, Hill coefficient(Isocitrate) 1.42 ± 0.41, S_half(Isocitrate) 0.00043 ± 0.000239 M
  - forward direction; tissue mycelium; cofactor Mg2+; rate law Hill Cooperativity; pH 7.6, 30 °C; Vmax 0.0002267 ± 1.667e-05 mol s^-1 g^-1, Hill coefficient(Isocitrate) 1.4 ± 0.3, S_half(Isocitrate) 0.00021 ± 5.3e-05 M, concentration(NAD+) 0.002 M, concentration(Mg2+) 0.0015 M
  - forward direction; tissue mycelium; cofactor Mg2+; rate law Hill Cooperativity; pH 7.6, 30 °C; concentration(Mg2+) 0.01 M, concentration(NAD+) 0.002 M, Vmax 0.0002667 ± 1e-05 mol s^-1 g^-1, S_half(Isocitrate) 0.000281 ± 3e-05 M, Hill coefficient(Isocitrate) 1.4 ± 0.04
  - forward direction; tissue mycelium; cofactor Mg2+; rate law Hill Cooperativity; pH 7.6, 30 °C; concentration(NAD+) 0.002 M, concentration(Mg2+) 0.02 M, S_half(Isocitrate) 0.000333 ± 1e-06 M, Vmax 0.0002433 ± 1.5e-05 mol s^-1 g^-1, Hill coefficient(Isocitrate) 1.92 ± 0.25
  - forward direction; tissue mycelium; cofactor Mg2+; rate law Hill Cooperativity; pH 7.6, 30 °C; concentration(Mg2+) 0.04 M, S_half(Isocitrate) 0.00082 ± 2.6e-05 M, Vmax 0.00025 ± 5e-06 mol s^-1 g^-1, Hill coefficient(Isocitrate) 2 ± 0.06, concentration(NAD+) 0.002 M
  - forward direction; tissue mycelium; cofactor Mg2+; rate law Hill Cooperativity; pH 7.6, 30 °C; Hill coefficient(Mg2+) 2.85 ± 0.01, S_half(Mg2+) 0.0143 ± 0.00141 M, concentration(NAD+) 0.002 M, Vmax 6.5e-05 ± 6.667e-06 mol s^-1 g^-1, concentration(Isocitrate) 2.5e-05 M
  - forward direction; tissue mycelium; cofactor Mg2+; rate law Hill Cooperativity; pH 7.6, 30 °C; Hill coefficient(Mg2+) 3.4 ± 0.42, S_half(Mg2+) 0.000532 ± 5.1e-05 M, Vmax 0.0001283 ± 8.333e-06 mol s^-1 g^-1, concentration(Isocitrate) 0.001 M, concentration(NAD+) 0.002 M
  - forward direction; tissue mycelium; cofactor Mg2+; rate law Hill Cooperativity; pH 7.6, 30 °C; Hill coefficient(Mg2+) 3.01 ± 0.08, concentration(Isocitrate) 0.002 M, concentration(NAD+) 0.002 M, Vmax 0.0001117 ± 1.667e-06 mol s^-1 g^-1, S_half(Mg2+) 0.00039 ± 0 M
  - forward direction; tissue mycelium; cofactor Mg2+; rate law Hill Cooperativity; pH 7.6, 30 °C; S_half(Mg2+) 0.00661 ± 0.000261 M, Hill coefficient(Mg2+) 1.4 ± 0.08, concentration(Isocitrate) 5e-06 M, concentration(NAD+) 0.002 M, Vmax 6e-05 ± 5e-06 mol s^-1 g^-1
  - forward direction; tissue mycelium; cofactor Mg2+; rate law Hill Cooperativity; pH 7.6, 30 °C; concentration(Isocitrate) 5e-05 M, concentration(NAD+) 0.002 M, S_half(Mg2+) 0.00264 ± 1e-05 M, Vmax 0.000275 ± 1.333e-05 mol s^-1 g^-1, Hill coefficient(Mg2+) 1.3 ± 0.05
  - forward direction; tissue mycelium; cofactor Mg2+; rate law Hill Cooperativity; pH 7.6, 30 °C; concentration(NAD+) 0.002 M, Vmax 0.0002767 ± 1.667e-06 mol s^-1 g^-1, S_half(Mg2+) 0.00017 ± 2e-05 M, concentration(Isocitrate) 0.002 M, Hill coefficient(Mg2+) 1.6 ± 0.01
  - forward direction; tissue mycelium; activated by Citrate; cofactor Mg2+; rate law Hill Cooperativity; pH 7.6, 30 °C; concentration(Citrate) 0.0005 M, concentration(Isocitrate) 0 to 0.001 M, Hill coefficient(Isocitrate) 2.55 ± 0.18, S_half(Isocitrate) 3.2e-05 ± 1e-06 M, concentration(Mg2+) 0.0005 M, concentration(NAD+) 0.002 M, Vmax 0.0001233 ± 1.667e-06 mol s^-1 g^-1
  - forward direction; tissue mycelium; cofactor Mg2+; rate law Hill Cooperativity; pH 7.6, 30 °C; S_half(Isocitrate) 0.000337 ± 5e-06 M, concentration(Isocitrate) 0 to 0.001 M, Hill coefficient(Isocitrate) 3.5 ± 0.15, concentration(NAD+) 0.002 M, Vmax 0.00013 ± 1.667e-06 mol s^-1 g^-1, concentration(Mg2+) 0.0005 M
  - forward direction; tissue mycelium; activated by AMP; cofactor Mg2+; rate law Hill Cooperativity; pH 7.6, 30 °C; concentration(Mg2+) 0.0005 M, concentration(Isocitrate) 0 to 0.001 M, S_half(Isocitrate) 5.4e-05 ± 1e-06 M, concentration(NAD+) 0.002 M, Vmax 0.0001283 ± 1.667e-06 mol s^-1 g^-1, Hill coefficient(Isocitrate) 1.61 ± 0.08, concentration(AMP) 0.0005 M
  - forward direction; tissue mycelium; activated by AMP, Citrate; cofactor Mg2+; rate law Hill Cooperativity; pH 7.6, 30 °C; concentration(Citrate) 0.0005 M, concentration(AMP) 0.0005 M, concentration(Isocitrate) 0 to 0.001 M, concentration(Mg2+) 0.0005 M, Hill coefficient(Isocitrate) 1.61 ± 0.29, S_half(Isocitrate) 2.54e-05 ± 2e-06 M, concentration(NAD+) 0.002 M, Vmax 0.0001333 ± 3.333e-06 mol s^-1 g^-1
  - forward direction; tissue mycelium; inhibited by NADH; cofactor Mg2+; rate law Hill Cooperativity; pH 7.6, 30 °C; concentration(NAD+) 0.002 M, concentration(NADH) 0.0001 M, S_half(Isocitrate) 0.000485 ± 1.9e-05 M, concentration(Mg2+) 0.0005 M, concentration(Isocitrate) 0 to 0.001 M, Vmax 0.0001333 ± 6.667e-06 mol s^-1 g^-1, Hill coefficient(Isocitrate) 4 ± 0.44
  - forward direction; tissue mycelium; cofactor Mg2+; rate law Hill Cooperativity; pH 7.6, 30 °C; concentration(Isocitrate) 0 to 0.001 M, S_half(Isocitrate) 0.00013 ± 6e-06 M, Hill coefficient(Isocitrate) 1.6 ± 0.01, concentration(Mg2+) 0.00025 M, Vmax 0.00025 ± 1.667e-06 mol s^-1 g^-1, concentration(NAD+) 0.002 M
  - forward direction; tissue mycelium; activated by Citrate; cofactor Mg2+; rate law Hill Cooperativity; pH 7.6, 30 °C; concentration(NAD+) 0.002 M, Vmax 0.0002267 ± 1.167e-05 mol s^-1 g^-1, S_half(Isocitrate) 3e-05 ± 4e-06 M, concentration(Citrate) 0.0005 M, concentration(Isocitrate) 0 to 0.001 M, Hill coefficient(Isocitrate) 1.1 ± 0.1, concentration(Mg2+) 0.00025 M
  - forward direction; tissue mycelium; activated by AMP; cofactor Mg2+; rate law Hill Cooperativity; pH 7.6, 30 °C; concentration(Mg2+) 0.00025 M, concentration(Isocitrate) 0 to 0.001 M, Vmax 0.00026 ± 8.333e-06 mol s^-1 g^-1, concentration(NAD+) 0.002 M, concentration(AMP) 0.0005 M, S_half(Isocitrate) 0.00012 ± 8e-06 M, Hill coefficient(Isocitrate) 1.75 ± 0.1
  - forward direction; tissue mycelium; activated by AMP, Citrate; cofactor Mg2+; rate law Hill Cooperativity; pH 7.6, 30 °C; Vmax 0.000275 ± 1e-05 mol s^-1 g^-1, S_half(Isocitrate) 4e-05 ± 5e-06 M, concentration(Mg2+) 0.00025 M, concentration(AMP) 0.0005 M, Hill coefficient(Isocitrate) 1 ± 0.1, concentration(NAD+) 0.002 M, concentration(Isocitrate) 0 to 0.001 M, concentration(Citrate) 0.0005 M
  - forward direction; tissue mycelium; inhibited by NADH; cofactor Mg2+; rate law Hill Cooperativity; pH 7.6, 30 °C; concentration(Isocitrate) 0 to 0.001 M, Hill coefficient(Isocitrate) 3.5 ± 0.03, concentration(NAD+) 0.002 M, S_half(Isocitrate) 0.0003 ± 5e-06 M, concentration(NADH) 0.0001 M, Vmax 0.0002067 ± 1.667e-06 mol s^-1 g^-1, concentration(Mg2+) 0.00025 M
Pisum sativum: isocitrate dehydrogenase (NAD+) (EC 1.1.1.41). Source: Regulation of NAD- and NADP-dependent isocitrate dehydrogenases by reduction levels of pyridine nucleotides in mitochondria and cytosol of pea leaves (PMID 14507432).
  - forward direction; tissue leaf; rate law Competitive product inhibition; pH 7.5; concentration(NAD+) 0.001 M, concentration(Isocitrate) 0.002 M, Km(NAD+) 0.0002 M, Km(Isocitrate) 0.00012 M, Ki(NADH) 0.00018 M
  - forward direction; tissue leaf; inhibited by NADPH; rate law Noncompetitive inhibition; pH 7.5; concentration(NAD+) 0.001 M, Ki(NADPH) 0.00026 M, concentration(Isocitrate) 0.002 M
Pisum sativum: isocitrate dehydrogenase (NAD+) (EC 1.1.1.41). Source: Comparison of the Kinetic Behavior toward Pyridine Nucleotides of NAD-Linked Dehydrogenases from Plant Mitochondria (PMID 16667685).
  - forward direction; tissue leaf; cofactor Mg2+; rate law Competitive product inhibition; pH 7.6, 25 °C; Ki(NADH) 5e-05 ± 5e-06 M, concentration(Isocitrate) 0.02 M, concentration(Mg2+) 0.001 M, Km(NAD+) 0.00019 ± 1e-05 M
Rattus norvegicus: isocitrate dehydrogenase (NAD+) (EC 1.1.1.41).
  - forward direction; rate law Hill Cooperativity; pH 7, 30 °C; concentration(Isocitrate) 0 to 0.0002 M, Vmax 7.5e-08 ± 5e-09 mol s^-1 g^-1, Hill coefficient(Isocitrate) 2.55 ± 0.03, concentration(Ca2+) 2e-05 M, concentration(NAD+) 0.002 M, S_half(Isocitrate) 3.04e-05 ± 3e-07 M
  - forward direction; rate law Hill Cooperativity; pH 7, 30 °C; Hill coefficient(Isocitrate) 2.67 ± 0.02, Vmax 6.033e-07 ± 2.5e-08 mol s^-1 g^-1, concentration(Ca2+) 2e-05 M, concentration(NAD+) 0.002 M, S_half(Isocitrate) 4.3e-05 ± 5e-07 M, concentration(Isocitrate) 0 to 0.0002 M
  - forward direction; rate law Hill Cooperativity; pH 7, 30 °C; Vmax 7.5e-08 ± 5e-09 mol s^-1 g^-1, S_half(Ca2+) 1.7e-06 ± 1e-07 M, concentration(Ca2+) 0 to 2e-05 M, concentration(Isocitrate) 8e-05 M, Hill coefficient(Ca2+) 2.55 ± 0.03, concentration(NAD+) 0.002 M
  - forward direction; rate law Hill Cooperativity; pH 7, 30 °C; Hill coefficient(Ca2+) 2.67 ± 0.02, concentration(Isocitrate) 8e-05 M, concentration(Ca2+) 1e-06 to 2e-05 M, S_half(Ca2+) 2.3e-06 ± 1e-07 M, Vmax 6.033e-07 ± 2.5e-08 mol s^-1 g^-1, concentration(NAD+) 0.002 M
Rattus norvegicus: isocitrate dehydrogenase (NAD+) (EC 1.1.1.41), Idh3a (Q99NA5), Idh3B (Q68FX0), Idh3g (P41565). Source: A comparative study of the regulation of Ca2+ of the activities of the 2-oxoglutarate dehydrogenase complex and NAD+-isocitrate dehydrogenase from a variety of sources (PMID 7032511).
  - forward direction; tissue heart; rate law Hill Cooperativity; pH 7, 30 °C; Hill coefficient(Isocitrate) 1.7 to 2.5, Vmax 1.633e-06 ± 5e-08 mol s^-1 g^-1, Km(Isocitrate) 0.000466 ± 3.4e-05 M
  - forward direction; tissue heart; activated by Ca2+; rate law Hill Cooperativity; pH 7, 30 °C; concentration(Ca2+) 3e-05 M, Hill coefficient(Isocitrate) 1.7 to 2.5, Km(Isocitrate) 7.41e-05 ± 3.9e-06 M
  - forward direction; tissue heart; activated by Ca2+; rate law Activation; pH 7, 30 °C; Activation constant(Ca2+) 1.12e-06 ± 7e-08 M
Rhodomicrobium vannielii: isocitrate dehydrogenase (NAD+) (EC 1.1.1.41), Rvan_1989 (E3I1D3). Source: Purification and characterization of a monomeric isocitrate dehydrogenase with dual coenzyme specificity from the photosynthetic bacterium Rhodomicrobium vannielii (PMID 1935983).
  - forward direction; cofactor Mn2+; pH 8, 30 °C; concentration(NAD+) 0.004 M, concentration(Isocitrate) 0.0005 M, Vmax 0.00042 mol s^-1 g^-1, Km(NAD+) 0.00077 M, kcat/Km(NAD+) 4.092e+04 M^-1 s^-1, concentration(Mn2+) 0.002 M, Km(Isocitrate) 8.5e-06 M, kcat 31.5 s^-1
  - forward direction; cofactor Mg2+; pH 8, 30 °C; concentration(Mg2+) 0.002 M, kcat/Km(NAD+) 8267 M^-1 s^-1, kcat 29.75 s^-1, Km(NAD+) 0.0036 M, Vmax 0.0003967 mol s^-1 g^-1, concentration(NAD+) 0 to 0.004 M, concentration(Isocitrate) 0.0005 M
  - forward direction; cofactor Mg2+; pH 8, 30 °C; kcat 12.03 s^-1, Vmax 0.0001605 mol s^-1 g^-1, Km(NAD+) 0.0018 M, concentration(NAD+) 0 to 0.004 M, concentration(Mg2+) 0.002 M, concentration(Isocitrate) 0.0005 M, kcat/Km(NAD+) 6683 M^-1 s^-1
  - forward direction; inhibited by ATP; cofactor Mn2+; rate law Competitive inhibition; pH 8, 30 °C; Ki(ATP) 0.0013 M, concentration(NAD+) 0 to 0.004 M, concentration(Isocitrate) 0.0005 M, concentration(Mn2+) 0.005 M
  - forward direction; inhibited by Oxaloacetate; cofactor Mn2+; rate law Noncompetitive inhibition; pH 8, 30 °C; Ki(Oxaloacetate) 0.000204 M, concentration(Mn2+) 0.002 M, concentration(Isocitrate) 0.0005 M, Ki(Oxaloacetate) 0.00108 M, concentration(NAD+) 0 to 0.004 M
  - forward direction; inhibited by Oxaloacetate; cofactor Mn2+; rate law Noncompetitive inhibition; pH 8, 30 °C; Ki(Oxaloacetate) 7e-06 M, concentration(NAD+) 0.004 M, concentration(Mn2+) 0.002 M, Ki(Oxaloacetate) 0.000227 M, concentration(Isocitrate) 0 to 0.0005 M
Solanum tuberosum: isocitrate dehydrogenase (NAD+) (EC 1.1.1.41). Source: Comparison of the Kinetic Behavior toward Pyridine Nucleotides of NAD-Linked Dehydrogenases from Plant Mitochondria (PMID 16667685).
  - forward direction; tissue tuber; cofactor Mg2+; rate law Competitive product inhibition; pH 7.6, 25 °C; Ki(NADH) 6e-05 ± 1e-05 M, concentration(Mg2+) 0.001 M, Km(NAD+) 0.000195 ± 5e-06 M, concentration(Isocitrate) 0.02 M
Solanum tuberosum: isocitrate dehydrogenase (NAD+) (EC 1.1.1.41). Source: A comparative study of the regulation of Ca2+ of the activities of the 2-oxoglutarate dehydrogenase complex and NAD+-isocitrate dehydrogenase from a variety of sources (PMID 7032511).
  - forward direction; rate law Hill Cooperativity; pH 7, 30 °C; Vmax 3.217e-06 ± 2.5e-07 mol s^-1 g^-1, Hill coefficient(Isocitrate) 1.7 to 2.5, Km(Isocitrate) 0.000135 ± 2.2e-05 M
  - forward direction; activated by Ca2+; rate law Hill Cooperativity; pH 7, 30 °C; Hill coefficient(Isocitrate) 1.7 to 2.5, Km(Isocitrate) 0.00014 ± 1.1e-05 M, concentration(Ca2+) 3e-05 M
Streptococcus suis: isocitrate dehydrogenase (NAD+) (EC 1.1.1.41). Source: Enzymatic characterization of isocitrate dehydrogenase from an emerging zoonotic pathogen Streptococcus suis (PMID 21586311).
  - forward direction; cofactor Mg2+; recombinant; pH 7.5, 37 °C; concentration(NAD+) 0 to 0.0005 M, concentration(Isocitrate) 0.0025 M, kcat/Km(NAD+) 1.76e+05 M^-1 s^-1, kcat 41 s^-1, concentration(Mg2+) 0.002 M, Km(NAD+) 0.000233 M
  - forward direction; cofactor Mn2+; recombinant; pH 7.5, 37 °C; kcat/Km(NAD+) 1.84e+05 M^-1 s^-1, kcat 32 s^-1, concentration(NAD+) 0 to 0.0005 M, concentration(Mn2+) 0.002 M, Km(NAD+) 0.000174 M, concentration(Isocitrate) 0.0025 M
Streptomyces lividans: isocitrate dehydrogenase (NADP+) (EC 1.1.1.42).
  - forward direction; recombinant; pH 8, 25 °C; concentration(NAD+) 0 to 0.0005 M, kcat 2.11 s^-1, concentration(Mg2+) 0.002 M, concentration(Isocitrate) 0.0005 M, Km(NAD+) 0.0186 M, kcat/Km(NAD+) 113 M^-1 s^-1
  - forward direction; recombinant; pH 8, 25 °C; concentration(NAD+) 0 to 0.0005 M, kcat/Km(NAD+) 161 M^-1 s^-1, concentration(Mn2+) 0.002 M, kcat 1.37 s^-1, Km(NAD+) 0.00849 M, concentration(Isocitrate) 0.0005 M
Sulfolobus solfataricus: isocitrate dehydrogenase (NADP+) (EC 1.1.1.42). Source: Isocitrate dehydrogenases from Haloferax volcanii and Sulfolobus solfataricus: enzyme purification, characterisation and N-terminal sequence (PMID 8593959).
  - forward direction; pH 8, 55 °C; Km(NAD+) 0.0029 ± 0.00035 M, concentration(Isocitrate) 0.001 M
Sus scrofa: isocitrate dehydrogenase (NAD+) (EC 1.1.1.41), IDH3A (P56471), IDH3B (P56472), IDH3G (P41566). Source: Purification and properties of diphosphopyridine nuleotide-linked isocitrate dehydrogenase of mammalian liver (PMID 4387006).
  - forward direction; tissue liver; cofactor Mn2+; pH 7.2, 25 °C; concentration(NAD+) 0.00033 M, concentration(Mn2+) 0.00133 M, Km(Isocitrate) 0.0015 M
  - forward direction; tissue liver; activated by AMP; cofactor Mn2+; pH 7.2, 25 °C; concentration(AMP) 0.001 M, Km(Isocitrate) 0.0011 M, concentration(Mn2+) 0.00133 M, concentration(NAD+) 0.00033 M
  - forward direction; tissue liver; cofactor Mg2+; pH 7.2, 25 °C; concentration(NAD+) 0.00033 M, concentration(Isocitrate) 0.00083 M, Km(Mg2+) 0.0012 M
  - forward direction; tissue liver; cofactor Mg2+; pH 7.2, 25 °C; concentration(NAD+) 0.00033 M, Km(Mg2+) 0.0004 M, concentration(Isocitrate) 0.0053 M
  - forward direction; tissue liver; activated by ADP; cofactor Mg2+; pH 7.2, 25 °C; concentration(Isocitrate) 0.00083 M, concentration(ADP) 0.00067 M, concentration(NAD+) 0.00033 M, Km(Mg2+) 0.00058 M
  - forward direction; tissue liver; activated by ADP; cofactor Mg2+; rate law Inhibition; pH 7.2, 25 °C; concentration(ADP) 0.00067 M, concentration(NAD+) 0.00033 M, concentration(Isocitrate) 0.0053 M, Km(Mg2+) 0.00021 M
  - forward direction; tissue liver; cofactor Mn2+; rate law Hill Cooperativity; pH 7.2, 25 °C; concentration(Mn2+) 0.00133 M, Hill coefficient(Isocitrate) 0.91 to 1, concentration(Isocitrate) 0.0003 to 0.005 M, concentration(NAD+) 8.3e-05 to 0.00133 M
  - forward direction; tissue liver; activated by ADP; cofactor Mn2+; rate law Hill Cooperativity; pH 7.2, 25 °C; concentration(Mn2+) 0.00133 M, Hill coefficient(Isocitrate) 0.89 to 0.93, concentration(NAD+) 8.3e-05 to 0.00133 M, concentration(ADP) 0.00067 M, concentration(Isocitrate) 0.0003 to 0.005 M
  - forward direction; tissue liver; cofactor Mn2+; pH 7.2, 25 °C; Km(Isocitrate) 0.00032 M, concentration(Mn2+) 0.00133 M, Km(NAD+) 6e-05 M, concentration(Isocitrate) 0.0053 M, concentration(NAD+) 0.00033 M
  - forward direction; tissue liver; activated by ADP; cofactor Mn2+; pH 7.2, 25 °C; concentration(Isocitrate) 0.0053 M, concentration(ADP) 0.00067 M, concentration(Mn2+) 0.00133 M, Km(NAD+) 9e-05 M, Km(Isocitrate) 0.00026 M, concentration(NAD+) 0.00033 M
  - forward direction; tissue liver; cofactor Mn2+; rate law Competitive product inhibition; pH 7.2, 25 °C; concentration(Mn2+) 0.00133 M, concentration(NADH) 8.3e-05 M, concentration(Isocitrate) 0.00534 M, Km(NAD+) 0.000323 M, Ki(NADH) 1.16e-05 M
  - forward direction; tissue liver; cofactor Mn2+; rate law Competitive product inhibition; pH 7.2, 25 °C; Km(NAD+) 0.000463 M, concentration(Isocitrate) 0.00534 M, concentration(NADH) 0.000167 M, Ki(NADH) 1.56e-05 M, concentration(Mn2+) 0.00133 M
  - forward direction; tissue liver; cofactor Mn2+; rate law Competitive product inhibition; pH 7.2, 25 °C; concentration(Mn2+) 0.00133 M, concentration(Isocitrate) 0.00267 M, concentration(NADH) 8.3e-05 M, Km(NAD+) 0.000886 M, Ki(NADH) 1.38e-05 M
  - forward direction; tissue liver; cofactor Mn2+; rate law Competitive product inhibition; pH 7.2, 25 °C; concentration(NADH) 8.3e-05 M, Km(NAD+) 0.00119 M, concentration(Mn2+) 0.00133 M, concentration(Isocitrate) 0.00142 M, Ki(NADH) 1.22e-05 M
  - forward direction; tissue liver; activated by ADP; cofactor Mn2+; rate law Competitive product inhibition; pH 7.2, 25 °C; Ki(NADH) 1.34e-05 M, Km(NAD+) 0.000124 M, concentration(ADP) 0.00067 M, concentration(Mn2+) 0.00133 M, concentration(NADH) 8.3e-05 M, concentration(Isocitrate) 0.00534 M
  - forward direction; tissue liver; activated by ADP; cofactor Mn2+; rate law Competitive product inhibition; pH 7.2, 25 °C; concentration(NADH) 0.000167 M, concentration(Mn2+) 0.00133 M, concentration(Isocitrate) 0.00534 M, Ki(NADH) 1.59e-05 M, concentration(ADP) 0.00067 M, Km(NAD+) 0.000198 M
  - forward direction; tissue liver; activated by ADP; cofactor Mn2+; rate law Competitive product inhibition; pH 7.2, 25 °C; concentration(Mn2+) 0.00133 M, concentration(ADP) 0.00067 M, Km(NAD+) 0.000162 M, concentration(NADH) 8.3e-05 M, concentration(Isocitrate) 0.00267 M, Ki(NADH) 2.66e-05 M
  - forward direction; tissue liver; activated by ADP; cofactor Mn2+; rate law Competitive product inhibition; pH 7.2, 25 °C; concentration(Mn2+) 0.00133 M, concentration(ADP) 0.00067 M, concentration(Isocitrate) 0.00267 M, concentration(NADH) 0.000167 M, Km(NAD+) 0.000393 M, Ki(NADH) 1.86e-05 M
  - forward direction; tissue liver; activated by ADP; cofactor Mn2+; rate law Competitive product inhibition; pH 7.2, 25 °C; concentration(Isocitrate) 0.00142 M, Ki(NADH) 1.45e-05 M, concentration(NADH) 8.3e-05 M, concentration(Mn2+) 0.00133 M, Km(NAD+) 0.00048 M, concentration(ADP) 0.00067 M
  - forward direction; tissue liver; activated by ADP; cofactor Mn2+; rate law Competitive product inhibition; pH 7.2, 25 °C; Km(NAD+) 0.000755 M, concentration(Mn2+) 0.00133 M, concentration(ADP) 0.00067 M, concentration(Isocitrate) 0.00142 M, Ki(NADH) 1.74e-05 M, concentration(NADH) 0.000167 M
  - forward direction; tissue liver; activated by ADP; inhibited by ATP; cofactor Mn2+; rate law Competitive inhibition; pH 7.2, 25 °C; concentration(Isocitrate) 0.0053 M, concentration(Mn2+) 0.00133 M, Ki(ATP) 0.0009 M, concentration(ATP) 0 to 0.002 M, concentration(ADP) 0.00067 M
  - forward direction; tissue liver; activated by ADP; cofactor Mn2+; rate law Competitive product inhibition; pH 7.2, 25 °C; concentration(Isocitrate) 0.0053 M, Ki(NADH) 2e-05 M, concentration(NADH) 0 to 0.00015 M, concentration(Mn2+) 0.00133 M, concentration(ADP) 0.00067 M
  - forward direction; tissue liver; cofactor Mn2+; pH 7.2, 25 °C; Km(NAD+) 3.95e-05 M, concentration(Isocitrate) 0.00534 M, concentration(Mn2+) 0.00133 M
  - forward direction; tissue liver; cofactor Mn2+; pH 7.2, 25 °C; concentration(Isocitrate) 0.00267 M, Km(NAD+) 0.000126 M, concentration(Mn2+) 0.00133 M
  - forward direction; tissue liver; cofactor Mn2+; pH 7.2, 25 °C; Km(NAD+) 0.000153 M, concentration(Isocitrate) 0.00142 M, concentration(Mn2+) 0.00133 M
  - forward direction; tissue liver; activated by ADP; cofactor Mn2+; pH 7.2, 25 °C; concentration(Isocitrate) 0.00534 M, Km(NAD+) 1.72e-05 M, concentration(Mn2+) 0.00133 M, concentration(ADP) 0.00067 M
  - forward direction; tissue liver; activated by ADP; cofactor Mn2+; pH 7.2, 25 °C; concentration(Isocitrate) 0.00267 M, concentration(ADP) 0.00067 M, Km(NAD+) 3.93e-05 M, concentration(Mn2+) 0.00133 M
  - forward direction; tissue liver; activated by ADP; cofactor Mn2+; pH 7.2, 25 °C; concentration(Isocitrate) 0.00142 M, Km(NAD+) 7.13e-05 M, concentration(Mn2+) 0.00133 M, concentration(ADP) 0.00067 M
  - forward direction; tissue liver; activated by 3',5'-Cyclic AMP; cofactor Mn2+; pH 7.2, 25 °C; concentration(NAD+) 0.00033 M, concentration(Mn2+) 0.00133 M, Km(Isocitrate) 0.0011 M, concentration(3',5'-Cyclic AMP) 0.001 M
Teladorsagia circumcincta: isocitrate dehydrogenase (NAD+) (EC 1.1.1.41). Source: The tricarboxylic acid cycle in L? Teladorsagia circumcincta: metabolism of acetyl CoA to succinyl CoA (PMID 21320492).
  - forward direction; tissue larva; rate law Michaelis-Menten; pH 7.5, 30 °C; concentration(Isocitrate) 0.01 M, Km(NAD+) 3e-05 ± 5e-06 M, concentration(NAD+) 0 to 0.0005 M, Vmax 8.333e-08 ± 1.667e-08 mol s^-1 g^-1
  - forward direction; tissue larva; rate law Michaelis-Menten; pH 7.5, 30 °C; Km(Isocitrate) 0.00029 ± 2e-05 M, concentration(NAD+) 0.0005 M, Vmax 8.333e-08 ± 1.667e-08 mol s^-1 g^-1, concentration(Isocitrate) 0 to 0.005 M, Vmax/Km(Isocitrate) 0.0003 l g^-1 s^-1
Thermus thermophilus: isocitrate dehydrogenase (NADP+) (EC 1.1.1.42).
  - forward direction; recombinant; pH 8, 60 °C; concentration(NAD+) 0.001 M, kcat/Km(Isocitrate) 1e+06 M^-1 s^-1, kcat 68 ± 3 s^-1, Km(Isocitrate) 6.7e-05 ± 6e-06 M, concentration(Isocitrate) 4e-06 to 0.0004 M
Thermus thermophilus: homoisocitrate dehydrogenase (EC 1.1.1.87).
  - forward direction; recombinant; pH 8, 60 °C; kcat 171 ± 2 s^-1, concentration(NAD+) 0.001 M, concentration(Isocitrate) 4e-06 to 0.0004 M, kcat/Km(Isocitrate) 4.2e+05 M^-1 s^-1, Km(Isocitrate) 0.000405 ± 1.5e-05 M
Xenopus laevis: isocitrate dehydrogenase (NAD+) (EC 1.1.1.41). Source: A comparative study of the regulation of Ca2+ of the activities of the 2-oxoglutarate dehydrogenase complex and NAD+-isocitrate dehydrogenase from a variety of sources (PMID 7032511).
  - forward direction; tissue heart; rate law Hill Cooperativity; pH 7, 30 °C; Km(Isocitrate) 0.000303 ± 2.1e-05 M, Vmax 2.033e-06 ± 1.333e-07 mol s^-1 g^-1, Hill coefficient(Isocitrate) 1.7 to 2.5
  - forward direction; tissue heart; activated by Ca2+; rate law Hill Cooperativity; pH 7, 30 °C; Km(Isocitrate) 4.34e-05 ± 1.5e-06 M, Hill coefficient(Isocitrate) 1.7 to 2.5, concentration(Ca2+) 3e-05 M
  - forward direction; tissue heart; activated by Ca2+; rate law Activation; pH 7, 30 °C; Activation constant(Ca2+) 5.6e-07 ± 4e-08 M